5-hydroxy-octadecanoate (cpd37548) in ModelSEED biochemistry

formula C18H35O3, charge -1; SMILES CCCCCCCCCCCCCC(O)CCCC(=O)[O-]; InChIKey YTITYUDOZJUZBE-UHFFFAOYSA-M

Synonyms: 5-hydroxyoctadecanoate; 5-hydroxystearate

ChEBI 136370

Formed in:
- H2O + 5-(9Z-hexadecenoyloxy)-octadecanoate => H+ + Palmitoleic acid + 5-hydroxy-octadecanoate (rxn53255)
- H2O + 5-(9Z-octadecenoyloxy)-octadecanoate => H+ + Oleate + 5-hydroxy-octadecanoate (rxn53257)